bum (ZFIN:ZDB-GENE-070117-2502)
GO-CAM causal activity model. Organism: Danio rerio.

Annotated activities:
- ZDB-GENE-070117-2502 acts causally upstream of or within camera-type eye morphogenesis [mutant phenotype: PMID 24173565]